Organism: Homo sapiens

Regulation collected from pathway and interaction resources:
SEMA6D (Semaphorin-6D) acts on [this complex] [CellChatDB, CellPhoneDB, HPMR, ICELLNET; PMID 22325954, 14977921, 19176370]

Intercellular roles and location: adhesion, cell adhesion, cell surface, cell surface ligand, extracellular, plasma membrane, plasma membrane transmembrane, receptor, transmembrane

Target: KDR+PLXNA1
Identifier: complex of P35968_Q9UIW2